STRADA: innate immunity interactions
Curated in InnateDB. Organism: Homo sapiens.

STRADA interacts with CEBPD (physical association; STRADA dna). chromatin immunoprecipitation array, keratinocyte, breast, PMID 21072181